Pathway figure: Membrane dynamics and the endocytic pathway
Paper: Endocytosis and the Src family of non-receptor tyrosine kinases. James Reinecke, et al. Biomol Concepts. ;5(2):143-155. PMC4286324, Figure 1
Automatic matches of the figure's words to Homo sapiens gene names (unchecked): EHD1, EHD3, RILP

Caption: Membrane dynamics and the endocytic pathway. A) Schematic diagram depicting the general process of membrane budding, membrane fission, vesicular transport along microtubules and membrane fusion. B) Schematic diagram showing the endocytic itinerary of a transmembrane receptor and its ligand (i.e., EGFR/EGF) and several key regulatory proteins involved in transport at each endocytic organelle.
